Schematic view of the sphingolipid metabolism in S
Expression of the Bacterial Type III Effector DspA/E in Saccharomyces cerevisiae Down-regulates the Sphingolipid Biosynthetic Pathway Leading to Growth Arrest. Sabrina Siamer, et al. J Biol Chem. 2014 Jun 27;289(26):18466-18477. PMC4140250, FIGURE 1

Schematic view of the sphingolipid metabolism in S. cerevisiae. Metabolic intermediates and complex sphingolipids are shown in bold; genes are indicated in gray or red. The genes indicated in red correspond to mutants resistant to DspA/E-mediated toxicity. Specific inhibitors of SPT (myriocin), ceramide synthase (Fb1), and IPC synthase (AbA) are also indicated. Sphingolipid biosynthesis starts in the endoplasmic reticulum with the condensation of serine and palmitoyl-CoA. This step is catalyzed by SPT to produce 3-ketodihydrosphingosine (KDS). Two related proteins, Lcb1 and Lcb2, heterodimerize to form the active SPT. A third protein, Tsc3, associates with the Lcb1/Lcb2 heterodimer and stimulates SPT activity several fold, whereas Orm1p and Orm2p proteins act as negative regulators of SPT. 3-Ketodihydrosphingosine is immediately reduced to DHS by an NADPH-dependent reaction catalyzed by an enzyme encoded by the TSC10 gene. DHS can then be hydroxylated by the Sur2 protein to give PHS. DHS and PHS are the yeast LCBs that are amide-linked to a very long chain fatty acid by the ceramide synthase to form ceramides. Ceramide synthase activity requires either of two redundant genes, LAC1 and LAG1. Ceramides are then modified in the Golgi apparatus to form complex sphingolipids. The first modification is the addition of myoinositol phosphate to form inositol-phosphoceramide (IPC). This reaction is catalyzed by IPC synthase whose activity requires the AUR1 gene. IPC is then mannosylated to yield mannose-inositol-phosphoceramide (MIPC), a reaction that requires the CSG1 and CSG2 genes. The terminal step in sphingolipid biosynthesis is the addition of inositol phosphate to MIPC to yield mannose-(inositol-P)2-phosphoceramide (M(IP)2C). The genes involved in this last reaction are IPT1 and SKN1. FA, fatty acyl.

Automatic matches of the figure's words to Homo sapiens gene names (unchecked): ORM1, ORM2, FEN1
